Glycan: (GlcA)1 (GlcN)1 (S)2
KEGG glycan G10530

[Properties]
* Mass: 515.4
* Composition: (GlcA)1 (GlcN)1 (S)2

[Comment]
* Same as: C04674
